A KEGG ortholog group

## Pathways
  PPAR signaling pathway (map03320)

The ortholog described above: fatty acid-binding protein 5, epidermal
KEGG ortholog K08754
Symbol: FABP5

## Genes in model organisms
  Homo sapiens (human): FABP5
  Mus musculus (house mouse): Fabp5
  Rattus norvegicus (rat): 108348948, Fabp5

## References
  Storch J and Thumser AE. Tissue-specific functions in the fatty acid-binding protein family. J Biol Chem 285:32679-83 (2010) doi:10.1074/jbc.R110.135210
  Madsen P et al. Molecular cloning and expression of a novel keratinocyte protein (psoriasis-associated fatty acid-binding protein [PA-FABP]) that is highly up-regulated in psoriatic skin and that shares similarity to fatty acid-binding proteins. J Invest Dermatol 99:299-305 (1992) PMID:1512466
